IRAK1-TOLLIP complex, unstimulated
Homo sapiens, CORUM

The TOLLIP-IRAK complex pre-exists without IL-1beta stimulation. Recruitment of the TOLLIP-IRAK complex to the activated IL-1 receptor complex occurs through association of Tollip with IL-1RAcP (IL1RAP).

Synonyms: TOLLIP-IRAK complex
Functions: defense response; immune response; innate immune response; interleukin-1-mediated signaling pathway
Cell line: HEK293T cells, without IL-1 stimulation
Purification: anti tag coimmunoprecipitation
Reference: PMID 10854325

Subunits (2):
- IRAK1 (interleukin 1 receptor associated kinase 1): Interleukin-1 receptor-associated kinase 1
- TOLLIP (toll interacting protein): Toll-interacting protein
